dexon (fungicide), sodium salt
Homo sapiens, Comparative Toxicogenomics Database, MeSH C007287

Dexon (fungicide), sodium salt results in increased expression of protein:
- F3 (PMID 25569083)

Interactions in context:
- dexon (fungicide), sodium salt inhibits the reaction [IYD protein results in increased metabolism of Monoiodotyrosine] (PMID 33352258)
